ACAA2 (Homo sapiens): relations recorded in Recon X
Pathway Commons derived these pairs by rule from the database's reactions. Any PMIDs belong to those reactions, and may not test the pair.

ACAA2 catalyses a step that follows the step catalysed by ACADL [PMID 1047780, 4721607, 7775433, 7923814, 8241273, 8973539 and 9 more]; ACADM [PMID 1047780, 2565344, 3035565, 3597357, 4062874, 7649996 and 16 more]; ACADS [PMID 2565344, 3035565, 3597357, 4062874, 7649996, 7775433 and 13 more]; ACADSB [PMID 1047780, 7923814, 8973539, 9469587, 9568246, 9819701 and 5 more]; ACADVL [PMID 7649996, 7775433, 7923814, 9469587, 9568246, 9819701 and 8 more]; ACAT1 [PMID 676035, 3597357, 3709573, 4062874, 4721607, 7649996 and 17 more]; ACOT2 [PMID 3597357, 4062874, 7649996, 7775433, 7923814, 9153233 and 22 more]; ACOT7 [PMID 3597357, 4062874, 7649996, 7775433, 7923814, 9153233 and 22 more]; ACOT8 [PMID 7567999, 18371312]; ACOX1 [PMID 1047780, 7775433, 7923814, 8973539, 9568246, 9920399 and 5 more]; ACSL1 [PMID 7649996, 7775433, 7923814, 8584017, 9469587, 9568246 and 13 more]; ACSL3 [PMID 7649996, 7775433, 7923814, 8584017, 9469587, 9568246 and 13 more]; ACSL4 [PMID 7649996, 7775433, 7923814, 8584017, 9469587, 9568246 and 13 more]; ACSL5 [PMID 7649996, 7775433, 7923814, 8584017, 9469587, 9568246 and 13 more]; ACSM1 [PMID 3297476, 11470804, 20195903, 20490924]; ACSS1 [PMID 3597357, 4062874, 4326157, 4721607, 7649996, 7775433 and 15 more]; ADH1A [PMID 7649996, 7775433, 7923814, 9469587, 9568246, 9819701 and 8 more]; ADH1B [PMID 7649996, 7775433, 7923814, 9469587, 9568246, 9819701 and 8 more]; ADH1C [PMID 7649996, 7775433, 7923814, 9469587, 9568246, 9819701 and 8 more]; ADH4 [PMID 7649996, 7775433, 7923814, 9469587, 9568246, 9819701 and 8 more]; ADH5 [PMID 7649996, 7775433, 7923814, 9469587, 9568246, 9819701 and 8 more]; ADH6 [PMID 7649996, 7775433, 7923814, 9469587, 9568246, 9819701 and 8 more]; ADH7 [PMID 7649996, 7775433, 7923814, 9469587, 9568246, 9819701 and 8 more]; ALAS1 [PMID 2095458, 2263504, 7649996, 7775433, 7923814, 9469587 and 11 more]; ALAS2 [PMID 2095458, 2263504, 7649996, 7775433, 7923814, 9469587 and 11 more].
ACAA2 catalyses a step that follows the step catalysed by ALDH1B1 [PMID 3597357, 4062874, 10453733, 10502673, 11047755, 12654921 and 2 more]; ALDH2 [PMID 3597357, 4062874, 10453733, 10502673, 11047755, 12654921 and 2 more]; ALDH3A2 [PMID 3597357, 4062874, 10453733, 10502673, 11047755, 12654921 and 2 more]; ALDH6A1 [PMID 1527093, 3597357, 4062874, 6418146, 7649996, 7775433 and 12 more]; ALDH7A1 [PMID 3597357, 4062874, 10453733, 10502673, 11047755, 12654921 and 2 more]; ALDH9A1 [PMID 3597357, 4062874, 10453733, 10502673, 11047755, 12654921 and 2 more]; AMACR [PMID 9469587, 9819701, 10407780]; BCKDHA [PMID 1429740, 2914958, 9469587, 9819701, 10407780]; BCKDHB [PMID 1429740, 2699399, 2914958, 7649996, 7775433, 7923814 and 12 more]; CFAP410 [PMID 340460, 1735445, 1988962, 2115809, 2355017, 2923620 and 14 more]; COASY [PMID 11923312, 12654921, 18371312, 20195903, 20490924]; COQ3 [PMID 1965190, 3597357, 4062874, 7380842, 10502673, 10777520 and 1 more]; CPT2 [PMID 1528846, 7649996, 7775433, 7923814, 9469587, 9568246 and 10 more]; CRAT [PMID 3597357, 3759988, 4062874, 7649996, 7775433, 7923814 and 16 more]; CS [PMID 7649996, 7775433, 7923814, 9469587, 9568246, 9819701 and 10 more]; DBT [PMID 1429740, 2914958, 9469587, 9819701, 10407780]; DLD [PMID 1429740, 2914958, 3174635, 4721607, 7649996, 7775433 and 15 more]; ECHS1 [PMID 3597357, 4062874, 7649996, 7775433, 7923814, 8188708 and 13 more]; ECI1 [PMID 7775433, 7923814, 9568246, 9920399, 10407780, 11356164 and 2 more]; ECI2 [PMID 7775433, 7923814, 9568246, 9920399, 10407780, 11356164 and 2 more]; ELOVL1 [PMID 8584017, 10970790, 18371312, 23689133]; ENPP1 [PMID 1121274, 1679347, 3194209, 6378901, 7649996, 7775433 and 13 more]; ENTPD1 [PMID 3081514, 3597357, 4062874, 7592562, 7649996, 7775433 and 17 more]; ENTPD3 [PMID 3081514, 3597357, 4062874, 7592562, 7649996, 7775433 and 17 more]; ENTPD8 [PMID 3081514, 3597357, 4062874, 7592562, 7649996, 7775433 and 17 more].
ACAA2 catalyses a step that follows the step catalysed by ETFA [PMID 3170610, 7601336, 20195903, 20490924]; ETFB [PMID 3170610, 7601336, 20195903, 20490924]; GCAT [PMID 2263504, 3536927, 4721607, 7649996, 7775433, 7923814 and 14 more]; GCDH [PMID 10625688, 13163064, 13630913, 15105273, 15659606, 16040613]; GLYAT [PMID 657530, 3707752, 7649996, 7775433, 7923814, 9469587 and 14 more]; HADH [PMID 2817332, 3597357, 4062874, 7567999, 7649996, 7775433 and 21 more]; HADHB [PMID 1550553, 3597357, 4062874, 4721607, 7649996, 7775433 and 17 more]; HMGCL [PMID 4721607, 7649996, 7775433, 7923814, 8241273, 8440722 and 10 more]; HMGCR [PMID 2991281, 8584017, 10698924, 18371312]; HMGCS2 [PMID 7649996, 7775433, 7893153, 7923814, 9469587, 9568246 and 10 more]; HSD17B10 [PMID 7567999, 7649996, 7775433, 7846063, 7923814, 7946524 and 15 more]; HSD17B4 [PMID 7567999, 7649996, 7775433, 7846063, 7923814, 7946524 and 16 more]; IDH1 [PMID 1735445, 1988962, 2355017, 6361812, 7892212, 8584017]; IDH2 [PMID 1735445, 1988962, 2355017, 6361812, 7892212, 8584017]; LEFTY1 [PMID 3597357, 4062874, 9214289, 10502673]; MARK1 [PMID 340460, 1735445, 1988962, 2115809, 2355017, 2923620 and 14 more]; MCAT [PMID 7649996, 7775433, 7923814, 9469587, 9568246, 9819701 and 9 more]; MCCC1 [PMID 7059658, 7649996, 7775433, 7923814, 9469587, 9568246 and 9 more]; MCCC2 [PMID 7059658, 7649996, 7775433, 7923814, 9469587, 9568246 and 9 more]; MECR [PMID 4452359, 6137188, 7567999, 7834997, 8962082, 11750882]; MLYCD [PMID 3597357, 4062874, 7649996, 7775433, 7923814, 9469587 and 11 more]; MPST [PMID 12654921, 20195903, 20490924]; NAGS [PMID 7126172, 7649996, 7775433, 7923814, 8898873, 9469587 and 13 more]; NME1 [PMID 1735445, 1988962, 2355017, 6361812, 7892212, 8584017]; NME1-NME2 [PMID 1735445, 1988962, 2355017, 6361812, 7892212, 8584017].
ACAA2 catalyses a step that follows the step catalysed by NME2 [PMID 1735445, 1988962, 2355017, 6361812, 7892212, 8584017]; NME3 [PMID 1735445, 1988962, 2355017, 6361812, 7892212, 8584017]; NME4 [PMID 1735445, 1988962, 2355017, 6361812, 7892212, 8584017]; NME5 [PMID 1735445, 1988962, 2355017, 6361812, 7892212, 8584017]; NME6 [PMID 1735445, 1988962, 2355017, 6361812, 7892212, 8584017]; NME7 [PMID 1735445, 1988962, 2355017, 6361812, 7892212, 8584017]; OLAH [PMID 7567999, 9159116]; PANK1 [PMID 1121274, 1679347, 3194209, 6378901, 7649996, 7775433 and 13 more]; PANK2 [PMID 1121274, 1679347, 3194209, 6378901, 7649996, 7775433 and 13 more]; PANK3 [PMID 1121274, 1679347, 3194209, 6378901, 7649996, 7775433 and 13 more]; PANK4 [PMID 1121274, 1679347, 3194209, 6378901, 7649996, 7775433 and 13 more]; PDHA1 [PMID 3174635, 4721607, 7649996, 7775433, 7923814, 8241273 and 13 more]; PDHA2 [PMID 3174635, 4721607, 7649996, 7775433, 7923814, 8241273 and 13 more]; PDHB [PMID 3174635, 4721607, 7649996, 7775433, 7923814, 8241273 and 13 more]; PDHX [PMID 3174635, 4721607, 7649996, 7775433, 7923814, 8241273 and 13 more]; PECR [PMID 4452359, 6137188, 7567999, 7834997, 8962082, 11750882]; PFKL [PMID 340460, 1735445, 1988962, 2115809, 2355017, 2923620 and 14 more]; PFKM [PMID 340460, 1735445, 1988962, 2115809, 2355017, 2923620 and 14 more]; PFKP [PMID 340460, 1735445, 1988962, 2115809, 2355017, 2923620 and 14 more]; PGAP1 [PMID 8584017, 14734546]; PKLR [PMID 1735445, 1988962, 2355017, 6361812, 7892212, 8584017]; PKM [PMID 1735445, 1988962, 2355017, 6361812, 7892212, 8584017]; PPCDC [PMID 438652, 6173037, 8584017, 10749848, 10884298, 15026425]; PPCS [PMID 10625688, 13630913, 15105273, 15659606, 16040613]; PYCR1 [PMID 3597357, 4062874, 9214289, 10502673].
ACAA2 catalyses a step that follows the step catalysed by PYCR2 [PMID 3597357, 4062874, 9214289, 10502673]; PYCR3 [PMID 3597357, 4062874, 9214289, 10502673]; RPL36A [PMID 10625688, 11923312, 12906824, 13630913, 15105273, 15659606 and 2 more]; SCD [PMID 7649996, 7775433, 7923814, 8076640, 9469587, 9568246 and 10 more]; SCD5 [PMID 7649996, 7775433, 7923814, 8076640, 9469587, 9568246 and 10 more]; SCP2 [PMID 3597357, 4062874, 7649996, 7775433, 7923814, 9469587 and 12 more]; SDHA [PMID 6945861, 20195903, 20490924]; SDHB [PMID 6945861, 20195903, 20490924]; SDHC [PMID 6945861, 20195903, 20490924]; SDHD [PMID 6945861, 20195903, 20490924]; SDS [PMID 34392, 6151837, 7649996, 7696329, 7775433, 7923814 and 14 more]; SGPL1 [PMID 8584017, 11018465, 14570870]; SLC25A16 [PMID 7649996, 7775433, 7923814, 9469587, 9568246, 9819701 and 9 more]; SLC27A2 [PMID 8584017, 9784915, 10479480]; SLC27A5 [PMID 6639941, 8584017]; SOAT1 [PMID 8407899, 8584017, 9020103, 9857049, 15850387, 18371312]; SPR [PMID 1735445, 1988962, 2355017, 6361812, 7649996, 7775433 and 13 more]; SUCLA2 [PMID 7649996, 7775433, 7923814, 9469587, 9568246, 9765291 and 10 more]; SUCLG1 [PMID 7649996, 7775433, 7923814, 9469587, 9568246, 9765291 and 10 more]; SUCLG2 [PMID 7649996, 7775433, 7923814, 9469587, 9568246, 9765291 and 10 more]; TUBA8 [PMID 7567999, 7649996, 7775433, 7846063, 7923814, 7946524 and 18 more]; VNN1 [PMID 3597357, 4062874, 10453733, 10502673, 11047755]; VNN2 [PMID 3597357, 4062874, 10453733, 10502673, 11047755]; VNN3P [PMID 3597357, 4062874, 10453733, 10502673, 11047755].
ACAA2 catalyses a step that precedes the step catalysed by ACAA1 [PMID 3597357, 4062874, 9469587, 9819701, 10407780, 10502673 and 1 more]; ACACB [PMID 7649996, 7775433, 7923814, 9469587, 9568246, 9819701 and 11 more]; ACAD10 [PMID 2565344, 3035565, 7698750, 8276399, 9469587, 9819701 and 6 more]; ACAD11 [PMID 2565344, 3035565, 7698750, 8276399, 9469587, 9819701 and 6 more]; ACAD8 [PMID 2565344, 3035565, 7698750, 8276399, 9469587, 9819701 and 7 more]; ACAD9 [PMID 2565344, 3035565, 7698750, 8276399, 9469587, 9819701 and 6 more]; ACADL [PMID 1047780, 4721607, 7775433, 7923814, 8241273, 8973539 and 7 more]; ACADM [PMID 1047780, 1730577, 1912723, 2565344, 3035565, 7318031 and 23 more]; ACADS [PMID 2565344, 3035565, 7649996, 7698750, 7775433, 7923814 and 15 more]; ACADSB [PMID 1047780, 2565344, 3035565, 7698750, 7923814, 8276399 and 12 more]; ACADVL [PMID 7649996, 7775433, 7923814, 9469587, 9568246, 9819701 and 8 more]; ACAT1 [PMID 676035, 3709573, 4721607, 7649996, 7775433, 7923814 and 14 more]; ACOT2 [PMID 7649996, 7775433, 7923814, 9153233, 9469587, 9568246 and 16 more]; ACOT7 [PMID 7649996, 7775433, 7923814, 9153233, 9469587, 9568246 and 17 more]; ACOT8 [PMID 7567999, 18371312]; ACOX1 [PMID 1047780, 7775433, 7923814, 8973539, 9568246, 9920399 and 7 more]; ACSL1 [PMID 7649996, 7775433, 7923814, 8584017, 9469587, 9568246 and 11 more]; ACSL3 [PMID 7649996, 7775433, 7923814, 8584017, 9469587, 9568246 and 11 more]; ACSL4 [PMID 7649996, 7775433, 7923814, 8584017, 9469587, 9568246 and 11 more]; ACSL5 [PMID 7649996, 7775433, 7923814, 8584017, 9469587, 9568246 and 11 more]; ACSM1 [PMID 3297476, 4721607, 7649996, 7775433, 7923814, 8241273 and 12 more]; ACSS1 [PMID 4326157, 4721607, 7649996, 7775433, 7923814, 8241273 and 12 more]; ADH1A [PMID 7649996, 7775433, 7923814, 9469587, 9568246, 9819701 and 8 more]; ADH1B [PMID 7649996, 7775433, 7923814, 9469587, 9568246, 9819701 and 8 more]; ADH1C [PMID 7649996, 7775433, 7923814, 9469587, 9568246, 9819701 and 8 more].
ACAA2 catalyses a step that precedes the step catalysed by ADH4 [PMID 7649996, 7775433, 7923814, 9469587, 9568246, 9819701 and 8 more]; ADH5 [PMID 7649996, 7775433, 7923814, 9469587, 9568246, 9819701 and 8 more]; ADH6 [PMID 7649996, 7775433, 7923814, 9469587, 9568246, 9819701 and 8 more]; ADH7 [PMID 7649996, 7775433, 7923814, 9469587, 9568246, 9819701 and 8 more]; AGPAT4 [PMID 6361812, 8132483, 14598172, 20195903, 20490924]; ALDH1B1 [PMID 3597357, 4062874, 10453733, 10502673, 11047755, 12654921 and 2 more]; ALDH2 [PMID 3597357, 4062874, 10453733, 10502673, 11047755, 12654921 and 2 more]; ALDH3A2 [PMID 3597357, 4062874, 10453733, 10502673, 11047755, 12654921 and 2 more]; ALDH6A1 [PMID 1527093, 4721607, 6418146, 7649996, 7775433, 7923814 and 11 more]; ALDH7A1 [PMID 3597357, 4062874, 10453733, 10502673, 11047755, 12654921 and 2 more]; ALDH9A1 [PMID 3597357, 4062874, 10453733, 10502673, 11047755, 12654921 and 2 more]; AMACR [PMID 9469587, 9819701, 10407780]; AUH [PMID 3597357, 4062874, 8824301, 10502673]; BCKDHA [PMID 1429740, 2188967, 2914958, 4721607, 7649996, 7775433 and 15 more]; BCKDHB [PMID 1429740, 2188967, 2699399, 2914958, 4721607, 7649996 and 17 more]; CFAP410 [PMID 340460, 2115809, 2923620, 3338458, 3597357, 4062874 and 8 more]; COASY [PMID 12654921, 20195903, 20490924]; CPT2 [PMID 1528846, 1988962, 4721607, 7649996, 7711730, 7775433 and 14 more]; CRAT [PMID 3759988, 7649996, 7775433, 7923814, 9469587, 9568246 and 12 more]; CS [PMID 7649996, 7775433, 7923814, 9469587, 9568246, 9819701 and 10 more]; DBI [PMID 8001684, 11859412, 16908521, 20195903, 20490924, 20511713]; DBT [PMID 1429740, 2188967, 2914958, 4721607, 7649996, 7775433 and 15 more]; DLD [PMID 1429740, 1542694, 2188967, 2914958, 3174635, 4721607 and 26 more]; DLST [PMID 1542694, 2188967, 4721607, 7649996, 7775433, 7923814 and 16 more]; ECHS1 [PMID 1730577, 1912723, 3597357, 4062874, 7318031, 8824301 and 3 more].
ACAA2 catalyses a step that precedes the step catalysed by ECI1 [PMID 7923814, 9568246, 9920399, 10407780, 20195903, 20490924]; ECI2 [PMID 7923814, 9568246, 9920399, 10407780]; EGFR [PMID 6361812, 8132483, 14598172, 20195903, 20490924]; ELOVL2 [PMID 6361812, 8132483, 14598172, 20195903, 20490924]; ELOVL5 [PMID 6361812, 8132483, 14598172, 20195903, 20490924]; ELOVL6 [PMID 6361812, 8132483, 14598172, 20195903, 20490924]; ENPP1 [PMID 1121274, 1679347, 3194209, 6378901, 7649996, 7775433 and 13 more]; ENTPD1 [PMID 3081514, 3597357, 4062874, 7592562, 7649996, 7775433 and 11 more]; ENTPD3 [PMID 3081514, 3597357, 4062874, 7592562, 7649996, 7775433 and 11 more]; ENTPD8 [PMID 3081514, 3597357, 4062874, 7592562, 7649996, 7775433 and 11 more]; ESCO1 [PMID 6361812, 8132483, 14598172, 20195903, 20490924]; ESCO2 [PMID 6361812, 8132483, 14598172, 20195903, 20490924]; GCAT [PMID 3536927, 4721607, 7649996, 7775433, 7923814, 8241273 and 13 more]; GCDH [PMID 10625688, 13163064, 13630913, 15105273, 15659606, 16040613]; GLYAT [PMID 657530, 3707752, 7649996, 7775433, 7923814, 9469587 and 11 more]; GMPS [PMID 4073493, 7649996, 7775433, 7923814, 9469587, 9568246 and 7 more]; HADH [PMID 7567999, 7649996, 7775433, 7846063, 7923814, 7946524 and 13 more]; HADHB [PMID 1550553, 3597357, 4062874, 4721607, 7649996, 7775433 and 18 more]; HMGCS2 [PMID 7649996, 7775433, 7893153, 7923814, 9469587, 9568246 and 10 more]; HSD17B10 [PMID 7567999, 7649996, 7775433, 7846063, 7923814, 7946524 and 13 more]; HSD17B4 [PMID 7567999, 7649996, 7775433, 7846063, 7923814, 7946524 and 13 more]; HYAL3 [PMID 6361812, 8132483, 14598172, 20195903, 20490924]; LEFTY1 [PMID 3597357, 4062874, 9214289, 10502673]; LPGAT1 [PMID 6361812, 8132483, 14598172, 20195903, 20490924]; MARK1 [PMID 340460, 2115809, 2923620, 3338458, 3597357, 4062874 and 8 more].
ACAA2 catalyses a step that precedes the step catalysed by MBOAT2 [PMID 6361812, 8132483, 14598172, 20195903, 20490924]; MBOAT7 [PMID 6361812, 8132483, 14598172, 20195903, 20490924]; MCAT [PMID 7649996, 7775433, 7923814, 9469587, 9568246, 9819701 and 7 more]; MCCC1 [PMID 7059658, 7649996, 7775433, 7923814, 9469587, 9568246 and 7 more]; MCCC2 [PMID 7059658, 7649996, 7775433, 7923814, 9469587, 9568246 and 7 more]; MECR [PMID 4452359, 6137188, 7567999, 7834997, 8962082, 11750882]; MSMO1 [PMID 7946524, 11969204]; MYO5B [PMID 3597357, 4062874, 9469587, 9819701, 10407780, 10502673]; NAGS [PMID 7126172, 7649996, 7775433, 7923814, 8898873, 9469587 and 13 more]; OGDH [PMID 1542694, 4721607, 7649996, 7775433, 7923814, 8076640 and 12 more]; OLAH [PMID 7567999, 9159116]; OXSM [PMID 6361812, 8132483, 14598172, 20195903, 20490924]; PANK1 [PMID 1121274, 1679347, 3194209, 6378901, 7649996, 7775433 and 13 more]; PANK2 [PMID 1121274, 1679347, 3194209, 6378901, 7649996, 7775433 and 13 more]; PANK3 [PMID 1121274, 1679347, 3194209, 6378901, 7649996, 7775433 and 13 more]; PANK4 [PMID 1121274, 1679347, 3194209, 6378901, 7649996, 7775433 and 13 more]; PCCA [PMID 3460076, 8188292, 9469587, 9819701, 10407780]; PCCB [PMID 3460076, 8188292, 9469587, 9819701, 10407780]; PDHA1 [PMID 3174635, 4721607, 7649996, 7775433, 7923814, 8241273 and 13 more]; PDHA2 [PMID 3174635, 4721607, 7649996, 7775433, 7923814, 8241273 and 13 more]; PDHB [PMID 3174635, 4721607, 7649996, 7775433, 7923814, 8241273 and 13 more]; PDHX [PMID 1542694, 3174635, 4721607, 7649996, 7775433, 7923814 and 14 more]; PECR [PMID 4452359, 6137188, 7567999, 7834997, 8962082, 11750882]; PFKL [PMID 340460, 2115809, 2923620, 3338458, 3597357, 4062874 and 8 more]; PFKM [PMID 340460, 2115809, 2923620, 3338458, 3597357, 4062874 and 8 more].
ACAA2 catalyses a step that precedes the step catalysed by PFKP [PMID 340460, 2115809, 2923620, 3338458, 3597357, 4062874 and 8 more]; PNPLA3 [PMID 6361812, 8132483, 14598172, 20195903, 20490924]; PPCDC [PMID 438652, 6173037, 8584017, 10625688, 10749848, 10884298 and 6 more]; PYCR1 [PMID 3597357, 4062874, 9214289, 10502673]; PYCR2 [PMID 3597357, 4062874, 9214289, 10502673]; PYCR3 [PMID 3597357, 4062874, 9214289, 10502673]; SCD [PMID 7649996, 7775433, 7923814, 8076640, 9469587, 9568246 and 8 more]; SCD5 [PMID 7649996, 7775433, 7923814, 8076640, 9469587, 9568246 and 8 more]; SCP2 [PMID 7649996, 7775433, 7923814, 9469587, 9568246, 9819701 and 7 more]; SDS [PMID 34392, 6151837, 7649996, 7696329, 7775433, 7923814 and 14 more]; SLC25A16 [PMID 7649996, 7775433, 7923814, 9469587, 9568246, 9819701 and 7 more]; SLC27A2 [PMID 8584017, 9784915, 10479480]; SLC27A5 [PMID 6639941, 8584017]; SLC33A1 [PMID 6361812, 8132483, 14598172, 18371312, 20195903, 20490924]; SPR [PMID 1735445, 1988962, 2355017, 6361812, 7649996, 7775433 and 11 more]; SUCLA2 [PMID 7649996, 7775433, 7923814, 9469587, 9568246, 9765291 and 8 more]; SUCLG1 [PMID 7649996, 7775433, 7923814, 9469587, 9568246, 9765291 and 8 more]; SUCLG2 [PMID 7649996, 7775433, 7923814, 9469587, 9568246, 9765291 and 8 more]; TAFAZZIN [PMID 6361812, 8132483, 14598172, 20195903, 20490924]; TUBA8 [PMID 7567999, 7649996, 7775433, 7846063, 7923814, 7946524 and 13 more]; VNN1 [PMID 3597357, 4062874, 10453733, 10502673, 11047755]; VNN2 [PMID 3597357, 4062874, 10453733, 10502673, 11047755]; VNN3P [PMID 3597357, 4062874, 10453733, 10502673, 11047755].
ACAA2 controls consumption of (2-trans,6-cis)-dodeca-2,6-dienoyl-CoA [PMID 20195903, 20490924]; (3Z,6Z)-dodecadienoyl-CoA [PMID 7923814, 9568246, 9920399, 10407780]; 14-demethyllanosterol [PMID 7946524, 11969204]; 3,4-dihydroxymandelaldehyde [PMID 3466164, 10424772, 11958479]; 3,4-dihydroxymandelic acid [PMID 3466164, 10424772, 11958479]; 4,4-dimethyl-5alpha-cholesta-8,14,24-trien-3beta-ol [PMID 7946524, 11969204]; FAD [PMID 20195903, 20490924]; N-[(R)-4-phosphonatopantothenoyl]-L-cysteinate(3-) [PMID 10625688, 13630913, 15105273, 15659606, 16040613]; N-[(R)-pantothenoyl]-L-cysteinate [PMID 10625688, 13630913, 15105273, 15659606, 16040613]; acetyl-CoA(4-) [PMID 4721607, 7649996, 7775433, 7923814, 8241273, 9469587 and 8 more]; butyryl-CoA(4-) [PMID 20195903, 20490924]; coenzyme A(4-) [PMID 7649996, 7775433, 7923814, 8584017, 9469587, 9568246 and 10 more]; coenzyme Q10 [PMID 3597357, 4062874, 10502673]; decanoyl-CoA(4-) [PMID 20195903, 20490924]; hexadecanoic acid [PMID 8584017]; isobutyryl-CoA(4-) [PMID 9469587, 9819701, 10407780]; lauroyl-CoA(4-) [PMID 20195903, 20490924]; nonanoyl-CoA; octanoyl-CoA(4-) [PMID 20195903, 20490924]; palmitoyl-[acyl-carrier protein] [PMID 7567999]; pentanoyl-CoA; propionyl-CoA(4-) [PMID 3597357, 4062874, 9469587, 9819701, 10407780, 10502673]; trans-Hexadec-2-enoyl-[acp] [PMID 7567999]; trans-Tetradec-2-enoyl-[acp] [PMID 7567999]; trans-dec-2-enoyl-CoA(4-) [PMID 20195903, 20490924].
ACAA2 controls consumption of trans-hex-2-enoyl-CoA [PMID 20195903, 20490924].
ACAA2 controls production of (3Z,6Z)-dodecadienoyl-CoA [PMID 7923814, 9568246, 9920399, 10407780]; 14-demethyllanosterol [PMID 7946524, 11969204]; 3,4-dihydroxymandelaldehyde [PMID 3466164, 10424772, 11958479]; 3,4-dihydroxymandelic acid [PMID 3466164, 10424772, 11958479]; 4,4-dimethyl-5alpha-cholesta-8,14,24-trien-3beta-ol [PMID 7946524, 11969204]; N-[(R)-4-phosphonatopantothenoyl]-L-cysteinate(3-) [PMID 10625688, 13630913, 15105273, 15659606, 16040613]; N-[(R)-pantothenoyl]-L-cysteinate [PMID 10625688, 13630913, 15105273, 15659606, 16040613]; acetyl-CoA(4-) [PMID 7649996, 7775433, 7923814, 9469587, 9568246, 9819701 and 9 more]; acryloyl-CoA(4-) [PMID 3597357, 4062874, 10502673]; adenosine 5'-monophosphate [PMID 8584017]; butyryl-CoA(4-) [PMID 20195903, 20490924]; coenzyme A(4-) [PMID 4721607, 7649996, 7775433, 7923814, 8241273, 9469587 and 8 more]; decanoyl-CoA(4-) [PMID 20195903, 20490924]; isobutyryl-CoA(4-) [PMID 9469587, 9819701, 10407780]; nonanoyl-CoA; octanoyl-CoA(4-) [PMID 20195903, 20490924]; palmitoyl-CoA(4-) [PMID 8584017]; palmitoyl-[acyl-carrier protein] [PMID 7567999]; pentanoyl-CoA; propionyl-CoA(4-) [PMID 9469587, 9819701, 10407780]; trans-Hexadec-2-enoyl-[acp] [PMID 7567999]; trans-Tetradec-2-enoyl-[acp] [PMID 7567999]; ubiquinol-10 [PMID 3597357, 4062874, 10502673].
ACAA2 is in a complex with ACADM; ACADS; ECHS1; HADH.